Characterised fungal biosynthetic genes: FR901379 (FunBGCs)

Organism: Coleophoma empetri

Genes, in cluster order
- mcfC (WOZ30803.1): isopropyl malate dehydrogenase McfC

References: PMID 36879280